EC 2.7.1.14: sedoheptulokinase

Other names: heptulokinase
Class: Transferases (EC 2.-.-.-) > Transferring phosphorus-containing groups (EC 2.7.-.-) > Phosphotransferases with an alcohol group as acceptor (EC 2.7.1.-)
Reaction catalysed:
- sedoheptulose + ATP = D-sedoheptulose 7-phosphate + ADP + H(+)
Rhea reactions: sedoheptulose + ATP = D-sedoheptulose 7-phosphate + ADP + H(+) (RHEA:23844)

Swiss-Prot proteins (2 in 2 organisms):
- Homo sapiens (Human): SHPK (Q9UHJ6)
- Mus musculus (Mouse): Shpk (Q9D5J6)
